Pathway figure: Inhibitory effect of NBL1 on PDGF-BB-induced human PASMC proliferation through blockade of PDGFBeta-p38MAPK pathway
Paper: Inhibitory effect of NBL1 on PDGF-BB-induced human PASMC proliferation through blockade of PDGFβ-p38MAPK pathway. Chuanjue Cui, et al. Biosci Rep. 2016 Aug;36(4):e00374. PMC5006314, Figure 7
Text mining of the figure suggests these Homo sapiens genes: PDGFRB, NBL1, CCND1, CDK4

Caption: NBL1 inhibits PDGF-BB induced human PASMC proliferation is mediated by decreased cyclin D1–CDK4 activity and up-regulation of p27 by decreasing the phosphorylation of p27 through blocking the PDGFRβ-p38MAPK signalling pathway.
